EC 1.8.98.4: coenzyme F420:CoB-CoM heterodisulfide,ferredoxin reductase

Reaction catalysed:
- coenzyme B + 2 oxidized coenzyme F420-(gamma-L-Glu)(n) + coenzyme M + 2 reduced [2Fe-2S]-[ferredoxin] + 4 H(+) = coenzyme M-coenzyme B heterodisulfide + 2 reduced coenzyme F420-(gamma-L-Glu)(n) + 2 oxidized [2Fe-2S]-[ferredoxin]
Comments:
- The enzyme, characterized from the archaeon Methanosarcina acetivorans, catalyzes the reduction of CoB-CoM heterodisulfide back to CoB and CoM.
- The enzyme consists of three components, HdrA, HdrB and HdrC, all of which contain [4Fe-4S] clusters.
- Electrons enter at HdrA, which also contains FAD, and are transferred via HdrC to the catalytic component, HdrB.
- During methanogenesis from acetate the enzyme catalyzes the activity of EC 1.8.7.3.
- However, it can also use electron bifurcation to direct electron pairs from reduced coenzyme F420 toward the reduction of both ferredoxin and CoB-CoM heterodisulfide.
- This activity is proposed to take place during Fe(III)-dependent anaerobic methane oxidation. cf. EC 1.8.98.5, EC 1.8.98.6, and EC 1.8.98.1.
Class: Oxidoreductases (EC 1.-.-.-) > Acting on a sulfur group of donors (EC 1.8.-.-) > With other, known, acceptors (EC 1.8.98.-)
Rhea reactions: coenzyme B + 2 oxidized coenzyme F420-(gamma-L-Glu)(n) + coenzyme M + 2 reduced [2Fe-2S]-[ferredoxin] + 4 H(+) = coenzyme M-coenzyme B heterodisulfide + 2 reduced coenzyme F420-(gamma-L-Glu)(n) + 2 oxidized [2Fe-2S]-[ferredoxin] (RHEA:55744)
Cofactors recorded on its proteins: [4Fe-4S] cluster (3), [2Fe-2S] cluster (1), FAD (1)
Pathways recorded on its proteins:
- Cofactor metabolism; coenzyme M-coenzyme B heterodisulfide reduction; coenzyme B and coenzyme M from coenzyme M-coenzyme B heterodisulfide (3)

Swiss-Prot proteins (3 in 1 organisms):
- Methanosarcina acetivorans (strain ATCC 35395 / DSM 2834 / JCM 12185 / C2A): hdrA2 (Q8TM02), hdrB2 (Q8TIB8), hdrC2 (Q8TIB9)
